SMAR1-HDAC1-SIN3A-SIN3B-p107-p130 repressor complex
Homo sapiens, CORUM

The authors demonstrate that SMAR1 represses cyclin D1 gene expression by acting as a transcriptional repressor. Although the authors observed the interaction of pocket Rb proteins (RBL1, RBL2) in the SMAR1-associated complex, Western analysis data from an Rb-null cell line (MDA-MB-468) and Rb-inactive cell lines (293 and HBL-100) suggest that the Rb is dispensable for SMAR1-mediated cyclin D1 repression.

Synonyms: BANP-HDAC1-SIN3A-SIN3B-RBL1-RBL2 repressor complex
Functions: nucleus; regulation of DNA-templated transcription
Disease: Amplification and dysregulation of cyclin D1 is predominantly observed in breast carcinomas. In the majority of the breast cancer cell lines used, elevated levels of cyclin D1 were correlated with drastically reduced levels of SMAR1.
Cell line: 293 cell lysate
Purification: anti tag coimmunoprecipitation
Reference: PMID 16166625

Subunits (6):
- BANP (BTG3 associated nuclear protein): Protein BANP
- HDAC1 (histone deacetylase 1): Histone deacetylase 1
- RBL1 (RB transcriptional corepressor like 1): Retinoblastoma-like protein 1
- RBL2 (RB transcriptional corepressor like 2): Retinoblastoma-like protein 2
- SIN3A (SIN3 transcription regulator family member A): Paired amphipathic helix protein Sin3a
- SIN3B (SIN3 transcription regulator family member B): Paired amphipathic helix protein Sin3b
